Enabling factor for cancer hallmark acquisition: Small nucleolar RNA host gene 17
Enabling factor for cancer hallmark acquisition: Small nucleolar RNA host gene 17. Ningzhi Zhang, et al. Front Oncol. 2022;12:974939. PMC9515549, F1

Schematic representation of the mechanisms by which SNHG17 plays in sustaining proliferative signaling. In the cytoplasm, SNHG17 acts as the ceRNA for miR-506-3 and miR-384 to activate the Wnt/β-catenin pathway and enhance the expression of CDK6 by targeting miR-214-3p. Moreover, STAT3 and TGF-β activate the PI3K/AKT signaling pathway by increasing SNHG17 levels. By interacting with LRPPRC, SNHG17 can also reduce c-Myc ubiquitination. In nucleus, SNHG17 targets p57 and p15 by binding to EZH2 and PRC2. p21 may also exist downstream of SNHG17 considering the regulatory relationship between KLF6 and SNHG17. And transcription factor YY1 upregulate the transcription of SNHG17. SNHG17, lncRNA small nucleolar RNA host gene 17; CDK6, Cyclin-dependent kinase 6; STAT3, Signal transducer and activator of transcription 3; TGF-β, Transforming growth factor β; PI3K, Phosphoinositide-3 kinase; AKT, Protein kinase B; LRPPRC, Leucine-rich pentatricopeptide repeat-containing protein; EZH2, enhancers on zeste homolog 2; PRC2, Polycomb repressive complex 2; KLF6: Krupple-like factor 6; YY1, Yin-yang 1.

Automatic matches of the figure's words to Homo sapiens gene names (unchecked): LRPPRC, AN, SNHG17, CDK6, STAT3, KLF6, CTNNB1, MIR384
Automatic matches of the figure's words to Mus musculus gene names (unchecked): Lrpprc, Snhg17, Cdk6, Stat3, Klf6, Ctnnb1, st
